Dithionitrobenzoic Acid
Cavia, Comparative Toxicogenomics Database, MeSH D004228

Dithionitrobenzoic Acid results in decreased activity of protein:
- CRYZ (PMID 1370456)
